Benign Prostatic Hyperplasia
Organism: Homo sapiens
Source: DisGeNet, disease

Members (4):
- FGF7, KLK3, PRL, SRD5A2